RPF2 (SGD:S000001789)
Organism: Saccharomyces cerevisiae S288C
Type: Gene Ontology causal activity model

Annotated activities:
- RPF2 has 5S rRNA binding [direct assay: PMID 25855814]
- RPF2 has 7S RNA binding [direct assay: PMID 11864606]
- RPF2 acts in maturation of 5.8S rRNA from tricistronic rRNA transcript (SSU-rRNA, 5.8S rRNA, LSU-rRNA) [mutant phenotype: PMID 11864606]
- RPF2 acts in maturation of LSU-rRNA from tricistronic rRNA transcript (SSU-rRNA, 5.8S rRNA, LSU-rRNA) [mutant phenotype: PMID 11864606]
- RPF2 acts in ribosomal large subunit assembly [mutant phenotype: PMID 11864606]
- RPF2 acts in assembly of large subunit precursor of preribosome [mutant phenotype: PMID 22735702]
- RPF2 has rRNA binding [direct assay: PMID 11864606]
Other statements:
- RPF2 (located in nucleolus) [direct assay: PMID 11864606]
- RPF2 (part of preribosome, large subunit precursor) [high throughput direct assay: PMID 17443350]